ATP1A4: pathway-derived functional interactions
Reactome functional interaction network. Organism: Homo sapiens.

- ATP1A4 is functionally linked, without direction, to [same complex, same reaction] ATP1B1, ATP1B2, ATP1B3, FXYD1, FXYD2, FXYD3, FXYD4, FXYD6, FXYD7.
- ATP1A4 is functionally linked, without direction, to [same reaction] ATP1A1, ATP1A2, ATP1A3.